Curated model of A. baumannii AB5075 (BioModels MODEL2406250009): Transport reactions (part 3 of 5)
Organism: Acinetobacter baumannii AB5075
656 reactions and 273 genes.
The model assigns no subsystems; reactions are grouped by the KEGG pathway of their KEGG reaction, so a group may be only a fragment of its pathway.

270. D-glucarate transport via proton symport, reversible
   D-Glucarate [extracellular space] + H+ [extracellular space] <-> D-Glucarate [cytosol] + H+ [cytosol]
   Genes: ABUW_1926 or ABUW_2790

271. D-glucarate transport via proton symport, reversible (periplasm)
   D-Glucarate [periplasm] + H+ [periplasm] <-> D-Glucarate [cytosol] + H+ [cytosol]
   Genes: ABUW_1926 or ABUW_2790

272. Glucose transport via diffusion (extracellular to periplasm)
   D-Glucose [extracellular space] <-> D-Glucose [periplasm]
   Genes: ABUW_0641

273. Glucose dehydrogenase (ubiquinone-8 as acceptor) (periplasm)
   Ubiquinone-8 [cytosol] + D-Glucose [periplasm] + H2O [periplasm] -> Ubiquinol-8 [cytosol] + D-Gluconate [periplasm] + H+ [periplasm]
   Genes: ABUW_0642 or ABUW_0055 or ABUW_1762

274. D-gluconate transport via proton symport, reversible (periplasm)
   D-Gluconate [periplasm] + H+ [periplasm] <-> D-Gluconate [cytosol] + H+ [cytosol]
   Genes: ABUW_3392

275. D-glucose transport via PEP:Pyr PTS (periplasm)
   Phosphoenolpyruvate [cytosol] + D-Glucose [periplasm] -> D-Glucose 6-phosphate [cytosol] + Pyruvate [cytosol]
   Genes: ABUW_3468

276. D-glucuronat transport via diffusion (extracellular to periplasm)
   D-Glucuronate [extracellular space] <-> D-Glucuronate [periplasm]
   Genes: ABUW_0992 or ABUW_3045

277. D-glucuronate transport via proton symport, reversible (periplasm)
   D-Glucuronate [periplasm] + H+ [periplasm] <-> D-Glucuronate [cytosol] + H+ [cytosol]
   Genes: ABUW_1855

278. L-glutamine transport via ABC system, EC 3.6.3.21
   ATP [cytosol] + H2O [cytosol] + L-Glutamine [extracellular space] -> ADP [cytosol] + L-Glutamine [cytosol] + H+ [cytosol] + Phosphate [cytosol]
   Genes: ABUW_2422 or ABUW_0189 or ABUW_1248 or (ABUW_2423 and ABUW_2420 and ABUW_2422 and ABUW_2424)

279. L-glutamine transport via diffusion (extracellular to periplasm)
   L-Glutamine [extracellular space] <-> L-Glutamine [periplasm]

280. L-glutamine transport via ABC system (periplasm), EC 3.6.3.21
   ATP [cytosol] + H2O [cytosol] + L-Glutamine [periplasm] -> ADP [cytosol] + L-Glutamine [cytosol] + H+ [cytosol] + Phosphate [cytosol]
   Genes: ABUW_0189 or ABUW_1248

281. L-glutamate transport via ABC system, EC 3.6.3.21
   ATP [cytosol] + H2O [cytosol] + L-Glutamate [extracellular space] -> ADP [cytosol] + L-Glutamate [cytosol] + H+ [cytosol] + Phosphate [cytosol]
   Genes: ABUW_2330 and ABUW_2333

282. L-glutamate transport via ABC system (periplasm), EC 3.6.3.21
   ATP [cytosol] + H2O [cytosol] + L-Glutamate [periplasm] -> ADP [cytosol] + L-Glutamate [cytosol] + H+ [cytosol] + Phosphate [cytosol]
   Genes: (ABUW_2332 and ABUW_2330 and ABUW_2333) or (ABUW_2330 and ABUW_2333) or ABUW_1248 or ABUW_2333 or (ABUW_2331 and ABUW_2330 and ABUW_2333) or (ABUW_2332 and ABUW_2330 and ABUW_2331 and ABUW_2333)

283. Na+/glutamate symport
   L-Glutamate [extracellular space] + Sodium [extracellular space] -> L-Glutamate [cytosol] + Sodium [cytosol]
   Genes: ABUW_1477 or ABUW_0397 or ABUW_1080 or ABUW_2358

284. Na+/glutamate symport (periplasm)
   L-Glutamate [periplasm] + Sodium [periplasm] -> L-Glutamate [cytosol] + Sodium [cytosol]
   Genes: ABUW_1477

285. Glycine betaine transport via ABC system
   ATP [cytosol] + H2O [cytosol] + Glycine betaine [extracellular space] -> ADP [cytosol] + Glycine betaine [cytosol] + H+ [cytosol] + Phosphate [cytosol]
   Genes: ABUW_0383

286. Glycine betaine transport via proton symport, reversible
   Glycine betaine [extracellular space] + H+ [extracellular space] <-> Glycine betaine [cytosol] + H+ [cytosol]
   Genes: ABUW_1148 or ABUW_1147 or ABUW_3076

287. Glycine betaine transport via diffusion (extracellular to periplasm)
   Glycine betaine [extracellular space] <-> Glycine betaine [periplasm]

288. Glycine betaine transport via proton symport (periplasm)
   Glycine betaine [periplasm] + H+ [periplasm] -> Glycine betaine [cytosol] + H+ [cytosol]
   Genes: ABUW_1496 or ABUW_3076

289. Sn-Glycerol 3-phosphate transport via ABC system (periplasm), EC 3.6.3.20
   ATP [cytosol] + H2O [cytosol] + Glycerol 3-phosphate [periplasm] -> ADP [cytosol] + Glycerol 3-phosphate [cytosol] + H+ [cytosol] + Phosphate [cytosol]

290. D-glycerate transport via proton symport, reversible (periplasm)
   (R)-Glycerate [periplasm] + H+ [periplasm] <-> (R)-Glycerate [cytosol] + H+ [cytosol]
   Genes: ABUW_1926 or ABUW_2790

291. Glycolate transport via proton symport, reversible
   Glycolate [extracellular space] + H+ [extracellular space] <-> Glycolate [cytosol] + H+ [cytosol]
   Genes: ABUW_3814

292. Glycolate transport via proton symport, reversible (periplasm)
   Glycolate [periplasm] + H+ [periplasm] <-> Glycolate [cytosol] + H+ [cytosol]
   Genes: ABUW_3814

293. Glycolate transport via sodium symport (periplasm)
   Glycolate [periplasm] + Sodium [periplasm] -> Glycolate [cytosol] + Sodium [cytosol]
   Genes: ABUW_0184

294. Glycerol transport via diffusion (extracellular to periplasm)
   Glycerol [extracellular space] <-> Glycerol [periplasm]
   Genes: ABUW_0992 or ABUW_0641 or ABUW_3045

295. Glycerol transport via channel (periplasm)
   Glycerol [cytosol] <-> Glycerol [periplasm]
   Genes: none (spontaneous)

296. Glycine reversible transport via proton symport
   Glycine [extracellular space] + H+ [extracellular space] <-> Glycine [cytosol] + H+ [cytosol]
   Genes: ABUW_3076 or ABUW_3786

297. Glycine transport via diffusion (extracellular to periplasm)
   Glycine [extracellular space] <-> Glycine [periplasm]

298. Glycine transport via ABC system
   ATP [cytosol] + H2O [cytosol] + Glycine [periplasm] -> ADP [cytosol] + Glycine [cytosol] + H+ [cytosol] + Phosphate [cytosol]
   Genes: ABUW_0189 or ABUW_1248

299. Glycine transport in via proton symport (periplasm)
   Glycine [periplasm] + H+ [periplasm] -> Glycine [cytosol] + H+ [cytosol]
   Genes: ABUW_3076 or ABUW_3786

300. Geobacter metallireucens modelified lipid A transport via ABC system (periplasm)
   ATP [cytosol] + H2O [cytosol] + Heptosyl-glucosyl-heptosyl-heptosyl-kdo2-lipidA [cytosol] -> ADP [cytosol] + H+ [cytosol] + Phosphate [cytosol] + Heptosyl-glucosyl-heptosyl-heptosyl-kdo2-lipidA [periplasm]
   Genes: ABUW_2280

301. G. metallireducens core lipid A transport via ABC system (periplasm to extracellular)
   ATP [cytosol] + H2O [cytosol] + 4-Amino-4-deoxy-L-arabinose modified core oligosaccharide lipid A (G. metallireducens, variant 1) [periplasm] -> ADP [cytosol] + H+ [cytosol] + Phosphate [cytosol] + 4-Amino-4-deoxy-L-arabinose modified core oligosaccharide lipid A (G. metallireducens, variant 1) [extracellular space]

302. GMP transport via diffusion (extracellular to periplasm)
   GMP [extracellular space] <-> GMP [periplasm]

303. Guanosine transport in via proton symport
   Guanosine [extracellular space] + H+ [extracellular space] -> Guanosine [cytosol] + H+ [cytosol]
   Genes: ABUW_2318

304. Guanosine transport via diffusion (extracellular to periplasm)
   Guanosine [extracellular space] <-> Guanosine [periplasm]

305. Guanine reversible transport via proton symport
   Guanine [extracellular space] + H+ [extracellular space] -> Guanine [cytosol] + H+ [cytosol]
   Genes: ABUW_0654

306. Guanine transport via diffusion (extracellular to periplasm)
   Guanine [extracellular space] <-> Guanine [periplasm]
   Genes: ABUW_0992 or ABUW_3045

307. Guanine transport in via proton symport (periplasm)
   Guanine [periplasm] + H+ [periplasm] -> Guanine [cytosol] + H+ [cytosol]
   Genes: ABUW_0654

308. Hydrogen peroxide transport via diffusion (external)
   Hydrogen peroxide [extracellular space] <-> Hydrogen peroxide [periplasm]

309. H2O transport via diffusion
   H2O [extracellular space] <-> H2O [cytosol]
   Genes: ABUW_0237 (can also be spontaneous)

310. H2O transport via diffusion (extracellular to periplasm)
   H2O [extracellular space] <-> H2O [periplasm]
   Genes: ABUW_3045 or ABUW_0505 or ABUW_0992 (can also be spontaneous)

311. H2O transport via diffusion (periplasm)
   H2O [periplasm] <-> H2O [cytosol]
   Genes: ABUW_0237 (can also be spontaneous)

312. H2St
   Hydrogen sulfide [extracellular space] <-> Hydrogen sulfide [cytosol]
   Genes: none (spontaneous)

313. Hydrogen transport via diffusion (extracellular to periplasm)
   H2 [extracellular space] <-> H2 [periplasm]
   Genes: ABUW_0992 or ABUW_3045

314. Hydrogen transport diffusion (periplasm)
   H2 [periplasm] <-> H2 [cytosol]
   Genes: none (spontaneous)

315. 3-hydroxycinnamic acid transport via proton symport, reversible
   3-hydroxycinnamic acid [extracellular space] + H+ [extracellular space] <-> 3-hydroxycinnamic acid [cytosol] + H+ [cytosol]
   Genes: ABUW_2777

316. 3-hydroxycinnamic acid transport via proton symport, reversible (periplasm)
   3-hydroxycinnamic acid [periplasm] + H+ [periplasm] <-> 3-hydroxycinnamic acid [cytosol] + H+ [cytosol]
   Genes: ABUW_2777

317. Bicarbonate transport via diffusion (extracellular to periplasm)
   Bicarbonate [extracellular space] <-> Bicarbonate [periplasm]

318. Bicarbonate transport via ABC system (periplasm)
   ATP [cytosol] + H2O [cytosol] + Bicarbonate [periplasm] -> ADP [cytosol] + H+ [cytosol] + Bicarbonate [cytosol] + Phosphate [cytosol]
   Genes: ABUW_1701 and ABUW_3445

319. Hexadecanoate transport via proton symport
   H+ [periplasm] + Hexadecanoate (n-C16:0) [periplasm] -> H+ [cytosol] + Hexadecanoate (n-C16:0) [cytosol]
   Genes: ABUW_3832

320. Hexanesulfonate transport via ABC system
   ATP [cytosol] + H2O [cytosol] + Hexanesulfonate [extracellular space] -> ADP [cytosol] + H+ [cytosol] + Phosphate [cytosol] + Hexanesulfonate [cytosol]
   Genes: ABUW_1569

321. L-histidine transport via ABC system, EC 3.6.3.21
   ATP [cytosol] + H2O [cytosol] + L-Histidine [extracellular space] -> ADP [cytosol] + H+ [cytosol] + L-Histidine [cytosol] + Phosphate [cytosol]
   Genes: ABUW_1340 and ABUW_0189 and ABUW_1339 and ABUW_1341

322. L histidine reversible transport via proton symport
   H+ [extracellular space] + L-Histidine [extracellular space] <-> H+ [cytosol] + L-Histidine [cytosol]
   Genes: ABUW_0275 or ABUW_0071 or ABUW_0347

323. L-histidine reversible transport via proton symport (periplasm)
   H+ [periplasm] + L-Histidine [periplasm] <-> H+ [cytosol] + L-Histidine [cytosol]
   Genes: ABUW_0071

324. L-histidine transport via ABC system (periplasm), EC 3.6.3.21
   ATP [cytosol] + H2O [cytosol] + L-Histidine [periplasm] -> ADP [cytosol] + H+ [cytosol] + L-Histidine [cytosol] + Phosphate [cytosol]
   Genes: (ABUW_1340 and ABUW_1339 and ABUW_1341) or ABUW_1248 or ABUW_0189 or (ABUW_1339 and ABUW_0189 and ABUW_1341) or (ABUW_1340 and ABUW_0189 and ABUW_1339 and ABUW_1341)

325. Ydroxyphenylacetate transport in via proton symporter
   H+ [extracellular space] + 4-Hydroxyphenylacetate [extracellular space] <-> H+ [cytosol] + 4-Hydroxyphenylacetate [cytosol]
   Genes: ABUW_2929

326. 4-hydroxyphenylacetate transport via diffusion (extracellular to periplasm)
   4-Hydroxyphenylacetate [extracellular space] <-> 4-Hydroxyphenylacetate [periplasm]

327. 4 hydroxyphenylacetate transport in via proton symport periplasm
   H+ [periplasm] + 4-Hydroxyphenylacetate [periplasm] -> H+ [cytosol] + 4-Hydroxyphenylacetate [cytosol]
   Genes: ABUW_2114 or ABUW_1926 or ABUW_1938 or ABUW_2929

328. 3-(3-hydroxyphenyl)propionate transport via proton symport, reversible
   3-(3-hydroxy-phenyl)propionate [extracellular space] + H+ [extracellular space] <-> 3-(3-hydroxy-phenyl)propionate [cytosol] + H+ [cytosol]
   Genes: ABUW_2777

329. 3-(3-hydroxyphenyl)propionate transport via proton symport, reversible (periplasm)
   3-(3-hydroxy-phenyl)propionate [periplasm] + H+ [periplasm] <-> 3-(3-hydroxy-phenyl)propionate [cytosol] + H+ [cytosol]
   Genes: ABUW_2777

330. Hydroquinone transport inout via proton symport
   H+ [extracellular space] + Hydroquinone [extracellular space] <-> H+ [cytosol] + Hydroquinone [cytosol]

331. Proton transport via diffusion (extracellular to periplasm)
   H+ [extracellular space] <-> H+ [periplasm]
   Genes: ABUW_0992 or ABUW_3045

332. Hypoxanthine transport via diffusion (extracellular to periplasm)
   Hypoxanthine [extracellular space] <-> Hypoxanthine [periplasm]
   Genes: ABUW_0992 or ABUW_3045

333. Citrate transport via diffusion extracellular to periplasm
   Isocitrate [extracellular space] <-> Isocitrate [periplasm]
   Genes: ABUW_2782

334. ICITt kt
   H+ [periplasm] + Isocitrate [periplasm] <-> H+ [cytosol] + Isocitrate [cytosol]
   Genes: ABUW_2892 or ABUW_3207

335. L isoleucine reversible transport via proton symport
   H+ [extracellular space] + L-Isoleucine [extracellular space] <-> H+ [cytosol] + L-Isoleucine [cytosol]
   Genes: ABUW_0199 or ABUW_1777

336. L-isoleucine reversible transport via proton symport (periplasm)
   H+ [periplasm] + L-Isoleucine [periplasm] <-> H+ [cytosol] + L-Isoleucine [cytosol]
   Genes: ABUW_1777

337. L-isoleucine transport via diffusion (extracellular to periplasm)
   L-Isoleucine [extracellular space] <-> L-Isoleucine [periplasm]
   Genes: ABUW_0992 or ABUW_3045

338. L-isoleucine transport via ABC system (periplasm)
   ATP [cytosol] + H2O [cytosol] + L-Isoleucine [periplasm] -> ADP [cytosol] + H+ [cytosol] + L-Isoleucine [cytosol] + Phosphate [cytosol]
   Genes: ABUW_1248

339. IMP transport via diffusion (extracellular to periplasm)
   IMP [extracellular space] <-> IMP [periplasm]

340. Inosine transport in via proton symport
   H+ [extracellular space] + Inosine [extracellular space] -> H+ [cytosol] + Inosine [cytosol]
   Genes: ABUW_2318

341. Inosine transport via diffusion (extracellular to periplasm)
   Inosine [extracellular space] <-> Inosine [periplasm]

342. Inositol transport in via proton symport
   H+ [extracellular space] + Myo-Inositol [extracellular space] <-> H+ [cytosol] + Myo-Inositol [cytosol]

343. Isethionate transport via diffusion (extracellular to periplasm)
   Isethionic acid [extracellular space] <-> Isethionic acid [periplasm]
   Genes: ABUW_0992 or ABUW_3045

344. Isethionate transport via ABC system (periplasm)
   ATP [cytosol] + H2O [cytosol] + Isethionic acid [periplasm] -> ADP [cytosol] + H+ [cytosol] + Isethionic acid [cytosol] + Phosphate [cytosol]
   Genes: (ABUW_3856 and ABUW_3853 and ABUW_3857) or (ABUW_3856 and ABUW_1570 and ABUW_3857) or (ABUW_3854 and ABUW_3857) or (ABUW_2381 and ABUW_2382) or ABUW_3854 or ABUW_2381 or ABUW_2584 or (ABUW_2380 and ABUW_2381) or (ABUW_3854 and ABUW_3856) or (ABUW_3856 and ABUW_3857) or (ABUW_2381 and ABUW_2380 and ABUW_2382) or (ABUW_3856 and ABUW_3854 and ABUW_3857)

345. Isethionate transport via ABC system
   ATP [cytosol] + H2O [cytosol] + Isethionate [extracellular space] -> ADP [cytosol] + H+ [cytosol] + Phosphate [cytosol] + Isethionate [cytosol]
   Genes: ABUW_1569

346. KDO(2)-lipid IV A transport via ABC system (periplasm)
   ATP [cytosol] + H2O [cytosol] + KDO(2)-lipid IV(A) [cytosol] -> ADP [cytosol] + H+ [cytosol] + Phosphate [cytosol] + KDO(2)-lipid IV(A) [periplasm]
   Genes: ABUW_2280

347. KDO(2)-lipid IV A transport via ABC system (periplasm to extracellular)
   ATP [cytosol] + H2O [cytosol] + KDO(2)-lipid IV(A) [periplasm] -> ADP [cytosol] + H+ [cytosol] + Phosphate [cytosol] + KDO(2)-lipid IV(A) [extracellular space]
   Genes: (ABUW_2646 and ABUW_2645 and ABUW_3644) or (ABUW_3644 and ABUW_2645 and ABUW_2646 and ABUW_3645)

348. L-alanyl-L-glutamate transport via diffusion (extracellular to periplasm)
   L-alanine-L-glutamate [extracellular space] <-> L-alanine-L-glutamate [periplasm]

349. L-alanyl-L-glutamate transport in via proton symport (periplasm)
   L-alanine-L-glutamate [periplasm] + H+ [periplasm] -> L-alanine-L-glutamate [cytosol] + H+ [cytosol]
   Genes: ABUW_1206

350. Cysteate transport via ABC system
   ATP [cytosol] + H2O [cytosol] + L-Cysteate [extracellular space] -> ADP [cytosol] + H+ [cytosol] + Phosphate [cytosol] + L-Cysteate [cytosol]
   Genes: ABUW_1569

351. L-cysteate transport via ABC system  (extracellular to periplasm)
   L-Cysteate [extracellular space] <-> L-Cysteate [periplasm]
   Genes: ABUW_0992 or ABUW_3045

352. L-cysteate transport via ABC system (periplasm)
   ATP [cytosol] + H2O [cytosol] + L-Cysteate [periplasm] -> ADP [cytosol] + H+ [cytosol] + Phosphate [cytosol] + L-Cysteate [cytosol]
   Genes: ABUW_2584

353. L leucine reversible transport via proton symport
   H+ [extracellular space] + L-Leucine [extracellular space] <-> H+ [cytosol] + L-Leucine [cytosol]
   Genes: ABUW_0199 or ABUW_1777

354. L-leucine reversible transport via proton symport (periplasm)
   H+ [periplasm] + L-Leucine [periplasm] <-> H+ [cytosol] + L-Leucine [cytosol]
   Genes: ABUW_1777

355. L-leucine transport in via sodium symport
   L-Leucine [periplasm] + Sodium [periplasm] <-> L-Leucine [cytosol] + Sodium [cytosol]
   Genes: ABUW_1777

356. L-leucine transport via diffusion (extracellular to periplasm)
   L-Leucine [extracellular space] <-> L-Leucine [periplasm]
   Genes: ABUW_0992 or ABUW_3045

357. L-leucine transport via ABC system (periplasm)
   ATP [cytosol] + H2O [cytosol] + L-Leucine [periplasm] -> ADP [cytosol] + H+ [cytosol] + L-Leucine [cytosol] + Phosphate [cytosol]
   Genes: ABUW_0189 or ABUW_1248

358. Lipid A transport via ABC system (periplasm)
   ATP [cytosol] + H2O [cytosol] + KDO(2)-lipid (A) [cytosol] -> ADP [cytosol] + H+ [cytosol] + Phosphate [cytosol] + KDO(2)-lipid (A) [periplasm]
   Genes: ABUW_2280

359. Lipid A transport via ABC system (periplasm to extracellular)
   ATP [cytosol] + H2O [cytosol] + KDO(2)-lipid (A) [periplasm] -> ADP [cytosol] + H+ [cytosol] + Phosphate [cytosol] + KDO(2)-lipid (A) [extracellular space]
   Genes: (ABUW_2646 and ABUW_2645 and ABUW_3644) or (ABUW_3644 and ABUW_2645 and ABUW_2646 and ABUW_3645)

360. Lipid (cold) A transport via ABC system (periplasm)
   ATP [cytosol] + H2O [cytosol] + Cold adapted KDO(2)-lipid (A) [cytosol] -> ADP [cytosol] + H+ [cytosol] + Phosphate [cytosol] + Cold adapted KDO(2)-lipid (A) [periplasm]
   Genes: ABUW_2280

361. Cold lipid A transport via ABC system (periplasm to extracellular)
   ATP [cytosol] + H2O [cytosol] + Cold adapted KDO(2)-lipid (A) [periplasm] -> ADP [cytosol] + H+ [cytosol] + Phosphate [cytosol] + Cold adapted KDO(2)-lipid (A) [extracellular space]
   Genes: (ABUW_2646 and ABUW_2645 and ABUW_3644) or (ABUW_3644 and ABUW_2645 and ABUW_2646 and ABUW_3645)

362. L lactate reversible transport via proton symport
   H+ [extracellular space] + L-Lactate [extracellular space] <-> H+ [cytosol] + L-Lactate [cytosol]
   Genes: ABUW_3814

363. L-lactate reversible transport via proton symport (periplasm)
   H+ [periplasm] + L-Lactate [periplasm] <-> H+ [cytosol] + L-Lactate [cytosol]
   Genes: ABUW_3814

364. D-Malate transport via diffusion (extracellular to periplasm)
   D-Malate [extracellular space] <-> D-Malate [periplasm]

365. D-Malate transport via proton symport (2 H) (periplasm)
   2 H+ [periplasm] + D-Malate [periplasm] -> 2 H+ [cytosol] + D-Malate [cytosol]
   Genes: ABUW_1362

366. Malate transport via proton symport (2 H)
   2 H+ [extracellular space] + L-Malate [extracellular space] -> 2 H+ [cytosol] + L-Malate [cytosol]
   Genes: ABUW_1362

367. L malate reversible transport via proton symport
   H+ [extracellular space] + L-Malate [extracellular space] <-> H+ [cytosol] + L-Malate [cytosol]
   Genes: ABUW_2358

368. Malate transport via diffusion (periplasm to cytosol)
   H+ [periplasm] + L-Malate [periplasm] <-> H+ [cytosol] + L-Malate [cytosol]

369. Malate transport via proton symport (2 H) (periplasm)
   2 H+ [periplasm] + L-Malate [periplasm] -> 2 H+ [cytosol] + L-Malate [cytosol]
   Genes: ABUW_1362

370. Maltose transport via PEP:Pyr PTS
   Phosphoenolpyruvate [cytosol] + Maltose [extracellular space] -> Maltose 6'-phosphate [cytosol] + Pyruvate [cytosol]
   Genes: ABUW_3468 or (ABUW_3293 and ABUW_3468)

371. MaltoseMaltotriose transport via diffusion (extracellular to periplasm) irreversible
   Maltose [extracellular space] -> Maltose [periplasm]

372. Maltose transport via PEP:Pyr PTS (periplasm)
   Phosphoenolpyruvate [cytosol] + Maltose [periplasm] -> Maltose 6'-phosphate [cytosol] + Pyruvate [cytosol]
   Genes: ABUW_3468

373. MAN1P transport inout via proton symport
   H+ [extracellular space] + D-Mannose 1-phosphate [extracellular space] <-> H+ [cytosol] + D-Mannose 1-phosphate [cytosol]

374. Mannobiose transport via ABC transporter
   ATP [cytosol] + H2O [cytosol] + Mannobiose (beta-1,4) [extracellular space] -> ADP [cytosol] + H+ [cytosol] + Phosphate [cytosol] + Mannobiose (beta-1,4) [cytosol]
   Genes: ABUW_2839

375. D-mannose transport via PEP:Pyr PTS
   Phosphoenolpyruvate [cytosol] + D-Mannose [extracellular space] -> D-Mannose 6-phosphate [cytosol] + Pyruvate [cytosol]
   Genes: ABUW_3468 or (ABUW_3293 and ABUW_3468)

376. Methanol transport via diffusion (extracellular to periplasm)
   Methanol [extracellular space] <-> Methanol [periplasm]
   Genes: ABUW_0992 or ABUW_3045

377. Methanol reversible transport via diffusion (periplasm)
   Methanol [periplasm] <-> Methanol [cytosol]
   Genes: none (spontaneous)

378. L-methionine transport via ABC system
   ATP [cytosol] + H2O [cytosol] + L-Methionine [extracellular space] -> ADP [cytosol] + H+ [cytosol] + L-Methionine [cytosol] + Phosphate [cytosol]
   Genes: (ABUW_1529 and ABUW_1528 and ABUW_2338) or ABUW_3445 or (ABUW_1530 and ABUW_1529 and ABUW_2341)

379. L methionine S oxide transport via ABC system
   ATP [cytosol] + H2O [cytosol] + L Methionine S oxide [extracellular space] -> ADP [cytosol] + H+ [cytosol] + Phosphate [cytosol] + L Methionine S oxide [cytosol]
   Genes: ABUW_3445 or (ABUW_1530 and ABUW_1529 and ABUW_2341)

380. L methionine R oxide transport via ABC system
   ATP [cytosol] + H2O [cytosol] + L methionine R oxide [extracellular space] -> ADP [cytosol] + H+ [cytosol] + Phosphate [cytosol] + L methionine R oxide [cytosol]
   Genes: ABUW_3445 or (ABUW_1530 and ABUW_1529 and ABUW_2341)

381. Magnesium (Mg+2) transport via diffusion (extracellular to periplasm)
   Magnesium [extracellular space] <-> Magnesium [periplasm]
   Genes: ABUW_0992 or ABUW_3045

382. Magnesium (Mg+2) transport in/out via proton antiport (periplasm)
   2 H+ [cytosol] + Magnesium [periplasm] <-> Magnesium [cytosol] + 2 H+ [periplasm]

383. Magnesium (+2) transport in via diffusion
   Magnesium [periplasm] -> Magnesium [cytosol]
   Genes: ABUW_0388

384. Magnesium (Mg+2) ABC transporter (ubtake, periplasm), EC 3.6.3.2
   ATP [cytosol] + H2O [cytosol] + Magnesium [periplasm] -> ADP [cytosol] + H+ [cytosol] + Magnesium [cytosol] + Phosphate [cytosol]
   Genes: ABUW_1666

385. Magnesium transport in/out via permease (no H+)
   Magnesium [extracellular space] -> Magnesium [cytosol]
   Genes: ABUW_3517

386. S-methyl-L-methionine transport via diffusion (extracellular to periplasm)
   S-Methyl-L-methionine [extracellular space] <-> S-Methyl-L-methionine [periplasm]

387. S-methylmethionine permease (periplasm)
   H+ [periplasm] + S-Methyl-L-methionine [periplasm] -> H+ [cytosol] + S-Methyl-L-methionine [cytosol]
   Genes: ABUW_0275

388. Manganese transport via ABC system, EC 3.6.3.35
   ATP [cytosol] + H2O [cytosol] + Mn2+ [extracellular space] -> ADP [cytosol] + H+ [cytosol] + Mn2+ [cytosol] + Phosphate [cytosol]
   Genes: ABUW_3445

389. Manganese (Mn+2) transport out via proton antiport (periplasm)
   Mn2+ [cytosol] + H+ [periplasm] -> H+ [cytosol] + Mn2+ [periplasm]
   Genes: ABUW_0269 or ABUW_3900

390. Manganese Mn2 transport via ABC system periplasm, EC 3.6.3.35
   ATP [cytosol] + H2O [cytosol] + Mn2+ [periplasm] -> ADP [cytosol] + H+ [cytosol] + Mn2+ [cytosol] + Phosphate [cytosol]
   Genes: ABUW_0189 or ABUW_1248

391. Manganese (Mn+2) transport in via proton symport (periplasm)
   H+ [periplasm] + Mn2+ [periplasm] -> H+ [cytosol] + Mn2+ [cytosol]
   Genes: ABUW_1248

392. Manganese (Mn+2) transport via diffusion (extracellular to periplasm)
   Mn2+ [extracellular space] <-> Mn2+ [periplasm]
   Genes: ABUW_0992 or ABUW_3045

393. Mannitol transport via PEP:Pyr PTS
   Phosphoenolpyruvate [cytosol] + D-Mannitol [extracellular space] -> D-Mannitol 1-phosphate [cytosol] + Pyruvate [cytosol]
   Genes: ABUW_3468 or (ABUW_3293 and ABUW_3468)

394. Molybdate transport via diffusion (extracellular to periplasm)
   Molybdate [extracellular space] <-> Molybdate [periplasm]
   Genes: ABUW_0992 or ABUW_3045

395. Molybdate transport via ABC system (periplasm), EC 3.6.3.29
   ATP [cytosol] + H2O [cytosol] + Molybdate [periplasm] -> ADP [cytosol] + H+ [cytosol] + Molybdate [cytosol] + Phosphate [cytosol]
   Genes: (ABUW_2078 and ABUW_2077 and ABUW_2079) or (ABUW_0280 and ABUW_1017) or ABUW_1017 or ABUW_2077 or (ABUW_1017 and ABUW_1021) or (ABUW_1018 and ABUW_0280 and ABUW_1017 and ABUW_1019)

396. Murein polymerizing transglycosylase
   2 Undecaprenyl-diphospho-N-acetylmuramoyl-(N-acetylglucosamine)-L-ala-D-glu-meso-2,6-diaminopimeloyl-D-ala-D-ala [cytosol] -> 2 H+ [cytosol] + 2 Undecaprenyl diphosphate [cytosol] + Two linked disacharide pentapeptide murein units (uncrosslinked, middle of chain) [periplasm]
   Genes: (ABUW_0289 and ABUW_3836) or ABUW_1358 or ABUW_0289 or ABUW_3836 or (ABUW_1358 and ABUW_3836)

397. Murein polymerizing transglycosylase 2 (three linked units)
   Undecaprenyl-diphospho-N-acetylmuramoyl-(N-acetylglucosamine)-L-ala-D-glu-meso-2,6-diaminopimeloyl-D-ala-D-ala [cytosol] + Two linked disacharide pentapeptide murein units (uncrosslinked, middle of chain) [periplasm] -> H+ [cytosol] + Undecaprenyl diphosphate [cytosol] + Three linked disacharide pentapeptide murein units (uncrosslinked, middle of chain) [periplasm]
   Genes: (ABUW_0289 and ABUW_3836) or ABUW_2908 or ABUW_0289 or ABUW_1358 or ABUW_3836 or (ABUW_1358 and ABUW_3836)

398. Methanesulfonate transport via ABC system
   ATP [cytosol] + H2O [cytosol] + Methanesulfonate [extracellular space] -> ADP [cytosol] + H+ [cytosol] + Methanesulfonate [cytosol] + Phosphate [cytosol]
   Genes: ABUW_1569

399. Methanesulfonate transport via diffusion (extracellular to periplasm)
   Methanesulfonate [extracellular space] <-> Methanesulfonate [periplasm]
   Genes: ABUW_0992 or ABUW_3045

400. Methanesulfonate transport via ABC system (periplasm)
   ATP [cytosol] + H2O [cytosol] + Methanesulfonate [periplasm] -> ADP [cytosol] + H+ [cytosol] + Methanesulfonate [cytosol] + Phosphate [cytosol]
   Genes: (ABUW_3856 and ABUW_3853 and ABUW_3857) or (ABUW_3856 and ABUW_1570 and ABUW_3857) or (ABUW_3854 and ABUW_3857) or ABUW_3854 or ABUW_2584 or (ABUW_3854 and ABUW_3856) or (ABUW_3856 and ABUW_3857) or (ABUW_2381 and ABUW_2380 and ABUW_2382) or (ABUW_3856 and ABUW_3854 and ABUW_3857)

401. Nitrious oxide transport via diffusion (extracellular to periplasm)
   Nitrous oxide [extracellular space] <-> Nitrous oxide [periplasm]

402. Nitrious oxide transport (diffusion)
   Nitrous oxide [periplasm] <-> Nitrous oxide [cytosol]
   Genes: none (spontaneous)

403. Nitrogen exchange, diffusion (extra-organism to periplasm)
   Nitrogen [extracellular space] <-> Nitrogen [periplasm]
   Genes: ABUW_0992 or ABUW_3045

404. Sodium transport out via ABC system, EC 3.6.3.15, 3.6.3.7
   ATP [cytosol] + H2O [cytosol] + Sodium [cytosol] -> ADP [cytosol] + H+ [cytosol] + Phosphate [cytosol] + Sodium [extracellular space]
   Genes: ABUW_1248